MNXR175813: O-phosphoseryl-tRNA ligase

Reaction: O-phospho-L-serine + a tRNACys + ATP = diphosphate + L-SEP-tRNACys + AMP
Not balanced or not checked.
Compounds:
- O-phospho-L-serine (MNXM1094062; chebi:57524), C3H6NO6P, charge -2, SMILES [NH3+][C@@H](COP(=O)([O-])[O-])C(=O)[O-]
- a tRNACys (MNXM162355; metacycM:CYS-tRNAs), C28H34N11O21P3*, charge -3, SMILES [*]OP(=O)([O-])OC[C@H]1O[C@@H](N2C=CC(N)=NC2=O)[C@H](O)[C@@H]1OP(=O)([O-])OC[C@H]1O[C@@H](N2C=CC(N)=NC2=O)[C@H](O)[C@@H]1OP(=O)([O-])OC[C@H]1O[C@@H](N2C=NC3=C(N)N=CN=C32)[C@H](O)[C@@H]1O
- ATP (MNXM3; chebi:30616), C10H12N5O13P3, charge -4, SMILES NC1=NC=NC2=C1N=CN2[C@@H]1O[C@H](COP(=O)([O-])OP(=O)([O-])OP(=O)([O-])[O-])[C@@H](O)[C@H]1O
- diphosphate (MNXM11; chebi:33019), HO7P2, charge -3, SMILES [H]OP(=O)([O-])OP(=O)([O-])[O-]
- L-SEP-tRNACys (MNXM727313; seedM:cpd27372), C31H39N12O26P4*, charge -4, SMILES [*]OP(=O)([O-])OC[C@H]1O[C@@H](N2C=CC(N)=NC2=O)[C@H](O)[C@@H]1OP(=O)([O-])OC[C@H]1O[C@@H](N2C=CC(N)=NC2=O)[C@H](O)[C@@H]1OP(=O)([O-])OC[C@H]1O[C@@H](N2C=NC3=C(N)N=CN=C32)[C@H](OC(=O)[C@@H]([NH3+])COP(=O)([O-])[O-])[C@@H]1O
- AMP (MNXM728294; chebi:456215), C10H12N5O7P, charge -2, SMILES NC1=NC=NC2=C1N=CN2[C@@H]1O[C@H](COP(=O)([O-])[O-])[C@@H](O)[C@H]1O
EC numbers: 6.1.1.27 (O-phosphoserine--tRNA ligase)

The same reaction in each source database:
- ModelSEED rxn21077 (O-phosphoseryl-tRNA ligase; O-phospho-L-serine-tRNA ligase; O-phospho-L-serine:tRNACys ligase (AMP-forming); RXN-10718.c; SepRS; non-canonical O-phosphoseryl-tRNA synthetase): ATP + phosphoserine + CYS-tRNAs = PPi + AMP + H+ + L-SEP-tRNACys
